Lyl1: innate immunity interactions
Curated in InnateDB. Organism: Mus musculus.

Gata2 interacts with Lyl1 (physical association; Gata2 dna, Lyl1 dna). chromatin immunoprecipitation assay, bone marrow, PMID 21186366
Ldb1 interacts with Lyl1 (transcriptional regulation; Lyl1 dna). chromatin immunoprecipitation assay, bone marrow, PMID 21186366
Lyl1 interacts with Tal1 (physical association; Lyl1 dna). chromatin immunoprecipitation assay, bone marrow, PMID 21186366; chromatin immunoprecipitation assay, hematopoietic progenitor cell, hematopoietic cell line, PMID 19346495
Lyl1 interacts with Tal1 (physical association; Tal1 dna, Lyl1 dna). chromatin immunoprecipitation assay, bone marrow, PMID 21186366; chromatin immunoprecipitation assay, hematopoietic progenitor cell, hematopoietic cell line, PMID 19346495